Locomotory exploration behavior enabled by fmr1 and ube3a Drer
GO-CAM causal activity model. Organism: Danio rerio.

Activities:
1. activity of fmr1 [PMID 41258029]
   is causally upstream of or within locomotory exploration behavior [PMID 41258029]
2. activity of fmr1 [PMID 41258029]
   is causally upstream of or within swimming behavior [PMID 41258029]
3. activity of fmr1 [PMID 41258029]
   is causally upstream of or within regulation of neuromuscular junction development [PMID 41258029]
4. activity of ube3a [PMID 41258029]
   is causally upstream of or within locomotory exploration behavior [PMID 41258029]
5. activity of ube3a [PMID 41258029]
   is causally upstream of or within swimming behavior [PMID 41258029]
6. activity of ube3a [PMID 41258029]
   is causally upstream of or within regulation of neuromuscular junction development [PMID 41258029]

Gene products: fmr1, ube3a